pentose-phosphate shunt (GO:0006098)
Organism: Schizosaccharomyces pombe
Type: Gene Ontology causal activity model
source https://en.wikipedia.org/wiki/Pentose_phosphate_pathway

Activities in causal order:
1. glucose 1-dehydrogenase (NADP+) activity, enabled by gcd1 [direct assay: PMID 28667014]
   D-glucopyranose (located in cytosol) => D-glucono-1,5-lactone (located in cytosol) [PMID 28667014]
   occurs in: cytosol [GO_REF:0000033, PMID 16823372]
   part of: pentose-phosphate shunt, oxidative branch [GO_REF:0000033]
   provides input for step 2 (idn1 gluconokinase activity) [direct assay: PMID 28667014]

2. gluconokinase activity, enabled by idn1 [biological aspect of ancestor, direct assay, experimental, mutant phenotype: GO_REF:0000033, PMID 28667014, PMID 7840611, PMID 7840612, PMID 9872416]
   D-gluconate (located in cytosol) => 6-phospho-D-gluconate (located in cytosol) [GO_REF:0000033, PMID 28667014, PMID 7840611, PMID 7840612, PMID 9872416]
   occurs in: cytosol [PMID 16823372]
   part of: pentose-phosphate shunt [PMID 7840611, PMID 7840612]
   provides input for step 8 (gnd1 phosphogluconate dehydrogenase (decarboxylating) activity) [biological aspect of ancestor, direct assay, experimental, mutant phenotype: GO_REF:0000033, PMID 28667014, PMID 7840611, PMID 7840612, PMID 9872416]

3. thiamine diphosphokinase activity, enabled by tnr3 [biological aspect of ancestor, direct assay, genetic interaction: GO_REF:0000033, PMID 7499352]
   thiamine(1+) (located in cytosol) => thiamine(1+) diphosphate(3-) (located in cytosol) [GO_REF:0000033, PMID 7499352]
   occurs in: cytosol [PMID 16823372]
   part of: thiamine diphosphate biosynthetic process [GO_REF:0000002]

4. glucose-6-phosphate isomerase activity, enabled by pgi1 [biological aspect of ancestor, evidence: GO_REF:0000033, GO_REF:0000116]
   beta-D-fructofuranose 6-phosphate(2-) (located in cytosol) => D-glucose 6-phosphate (located in cytosol) [GO_REF:0000033, GO_REF:0000116]
   occurs in: cytosol [PMID 16823372]
   part of: glycolytic process [GO_REF:0000024]

5. glucose-6-phosphate dehydrogenase activity, enabled by zwf1 [biological aspect of ancestor, direct assay: GO_REF:0000033, PMID 10099785]
   D-glucose 6-phosphate (located in cytosol) => 6-O-phosphonato-D-glucono-1,5-lactone(2-) (located in cytosol) [GO_REF:0000033, PMID 10099785]
   occurs in: cytosol [GO_REF:0000033, PMID 16823372]
   part of: pentose-phosphate shunt, oxidative branch [GO_REF:0000033]

6. glucose-6-phosphate dehydrogenase activity, enabled by SPAC3C7.13c [biological aspect of ancestor: GO_REF:0000033]
   D-glucose 6-phosphate (located in cytosol) => 6-O-phosphonato-D-glucono-1,5-lactone(2-) (located in cytosol)
   occurs in: cytosol [GO_REF:0000033]
   part of: pentose-phosphate shunt, oxidative branch [GO_REF:0000033]

7. 6-phosphogluconolactonase activity, enabled by pgl1 [biological aspect of ancestor, experimental: GO_REF:0000033, PMID 9872416]
   6-O-phosphonato-D-glucono-1,5-lactone(2-) (located in cytosol) => 6-phospho-D-gluconate (located in cytosol) [GO_REF:0000033, PMID 9872416]
   occurs in: cytosol [GO_REF:0000033, PMID 16823372]
   part of: pentose-phosphate shunt, oxidative branch [GO_REF:0000033, PMID 9872416]

8. phosphogluconate dehydrogenase (decarboxylating) activity, enabled by gnd1 [direct assay, experimental: PMID 10099784, PMID 7840611, PMID 7840612, PMID 9872416]
   6-phospho-D-gluconate (located in cytosol) => D-ribulose 5-phosphate (located in cytosol) [GO_REF:0000033, PMID 10099784, PMID 7840611, PMID 7840612, PMID 9872416]
   occurs in: cytosol [GO_REF:0000033, PMID 16823372]
   part of: pentose-phosphate shunt, oxidative branch [GO_REF:0000033, PMID 10099784, PMID 9872416]

9. ribokinase activity, enabled by rbk1 [sequence orthology: GO_REF:0000024]
   occurs in: cytosol [PMID 16823372]
   output: D-ribulose 5-phosphate (located in cytosol) [GO_REF:0000024]
   part of: pentose-phosphate shunt, non-oxidative branch [GO_REF:0000024]

10. ribose-5-phosphate isomerase activity, enabled by rki1 [experimental: PMID 9872416]
   D-ribulose 5-phosphate (located in cytosol) => D-ribose 5-phosphate (located in cytosol)
   occurs in: cytosol [GO_REF:0000111]
   part of: pentose-phosphate shunt, non-oxidative branch [GO_REF:0000033, PMID 9872416]

11. D-ribulose-phosphate 3-epimerase activity, enabled by rpe1 [experimental: PMID 9872416]
   D-ribulose 5-phosphate (located in cytosol) => xylulose 5-phosphate (located in cytosol)
   occurs in: cytosol [GO_REF:0000111]
   part of: pentose-phosphate shunt, non-oxidative branch [GO_REF:0000033, PMID 9872416]

12. transketolase activity, enabled by tkt1 [experimental: PMID 9872416]
   xylulose 5-phosphate (located in cytosol) + D-ribose 5-phosphate (located in cytosol) => glyceraldehyde 3-phosphate(2-) (located in cytosol) + sedoheptulose 7-phosphate(2-) (located in cytosol)
   occurs in: cytosol [GO_REF:0000033, PMID 16823372]
   part of: pentose-phosphate shunt, non-oxidative branch [PMID 9872416]
   small-molecule activator (+): thiamine(1+) diphosphate(3-) (located in cytosol)

13. transaldolase activity, enabled by tal1 [experimental: PMID 9872416]
   glyceraldehyde 3-phosphate(2-) (located in cytosol) + sedoheptulose 7-phosphate(2-) (located in cytosol) => D-fructose 6-phosphate (located in cytosol) + D-erythrose 4-phosphate (located in cytosol) + D-xylulose 5-phosphate (located in cytosol)
   occurs in: cytosol [PMID 16823372]
   part of: pentose-phosphate shunt, non-oxidative branch [GO_REF:0000033, PMID 9872416]

Gene products: SPAC3C7.13c, gcd1, gnd1, idn1, pgi1, pgl1, rbk1, rki1, rpe1, tal1, tkt1, tnr3, zwf1